Organism: Burkholderia pseudomallei (strain 668)

Sub-pathway: L-kynurenine from L-tryptophan
Step 1 of 2: Tryptophan 2,3-dioxygenase, gene kynA (BURPS668_0892), UniProt A3N6H2, EC 1.13.11.11
  L-tryptophan + O2 = N-formyl-L-kynurenine [RHEA:24536]
  Cofactors: heme
  Function: Heme-dependent dioxygenase that catalyzes the oxidative cleavage of the L-tryptophan (L-Trp) pyrrole ring and converts L-tryptophan to N-formyl-L-kynurenine. Catalyzes the oxidative cleavage of the indole moiety.
  Evidence for the pathway: by sequence model
Step 2 of 2: Kynurenine formamidase, gene kynB (BURPS668_0894), UniProt A3N6H4, EC 3.5.1.9
  N-formyl-L-kynurenine + H2O = L-kynurenine + formate + H(+) [RHEA:13009]
  Cofactors: Zn(2+)
  Function: Catalyzes the hydrolysis of N-formyl-L-kynurenine to L-kynurenine, the second step in the kynurenine pathway of tryptophan degradation.
  Evidence for the pathway: by sequence model

Pathway: L-tryptophan degradation via kynurenine pathway (amino-acid degradation) in Burkholderia pseudomallei (strain 668).
